Protein Kinase CK2: Intricate Relationships within Regulatory Cellular Networks
PMC5374431

Candidate Homo sapiens genes, from OCR of the figure and alias matching: VAMP4, PACS1, SEC63, GGA1, PAF1, CSNK2B, RNF7, MAZ, PTEN, SUPT16H, SSRP1, APOE, EIF3F, NFKBIA, PTPN1, FOS, JUN, UBC, SRF, APEX1, CSNK2A1, TOP2A, SNCA, GAP43, CTNNB1, XRCC1, DVL1, TP53, RELA, MYC, DVL3, CALM1, CHD3, HDAC1, HSP90AA1, DVL2, HDAC3, HDAC2, SIRT1, PML, PAFAH1B1, SPIB, SAP18, SIN3A, UBTF, SUDS3, NOLC1
